Pathway figure: Roles of CypA in the lifecycle of influenza A virus
Paper: Cyclophilin A: a key player for etiological agent infection. Yating Liao, et al. Appl Microbiol Biotechnol. 2021 Jan 25 :1-13. PMC7829623, F1
Possible Homo sapiens genes, matched automatically to the figure's text: ITCH, PPIA

Caption: The roles of CypA in the lifecycle of influenza A virus. ①E3 ubiquitin ligase AIP4 can accelerate ubiquitin proteasome-mediated degradation of M1. ②By disrupting the interaction between M1 and the AIP4, CypA inhibits AIP4-mediated M1 ubiquitination. ③CypA inhibits the nuclear export of M1.④CypA promotes the production of type I IFN by triggering the RIG-I-mediated signaling pathway
